Text mining of the figure suggests these Homo sapiens genes: AR, HPN, SHE, TH

Caption: Metabolic reconstruction of the candidate phylum members PAUC34f, Parcubacteria (OD1), Peregrinibacteria, and ACD39 (Bin 13). Colors indicate pathway elements based on the number of genomes in which they were recovered, according to the key. Black outlines and/or arrows indicate genes that were not observed. Boldface black numbers correspond to annotations supplied in Table S1 at http://thethrashlab.com/publications.
Paper: Metabolic Roles of Uncultivated Bacterioplankton Lineages in the Northern Gulf of Mexico “Dead Zone”. J. Cameron Thrash, et al. mBio. 2017 Sep-Oct;8(5):e01017-17. PMC5596340, FIG 5
Pathway figure: Metabolic reconstruction of the candidate phylum members PAUC34f, Parcubacteria (OD1), Peregrinibacteria, and ACD39 (Bin 13)
